MNXR158996: Metabolism (Formation/Degradation) of IleTrptyr

Reaction: L-isoleucine + L-tryptophan + L-tyrosine = Isolecyl-Tryptophanyl-Tyrosine + 2 H2O
Mass and charge balanced.
Compounds:
- L-isoleucine (MNXM728337; chebi:58045), C6H13NO2, charge 0, SMILES CC[C@H](C)[C@H]([NH3+])C(=O)[O-]
- L-tryptophan (MNXM741553; chebi:57912), C11H12N2O2, charge 0, SMILES [NH3+][C@@H](CC1=CNC2=C1C=CC=C2)C(=O)[O-]
- L-tyrosine (MNXM76; chebi:58315), C9H11NO3, charge 0, SMILES [NH3+][C@@H](CC1=CC=C(O)C=C1)C(=O)[O-]
- Isolecyl-Tryptophanyl-Tyrosine (MNXM744761; biggM:iletrptyr), C26H32N4O5, charge 0, SMILES CCC(C)[C@@H](N)C(=O)N[C@@H](CC1=CNC2=C1C=CC=C2)C(=O)N[C@H](CC1=CC=C(O)C=C1)C(=O)O
- H2O (WATER; mnx:WATER), H2O, charge 0, SMILES [H]O[H]

The same reaction in each source database:
- BiGG ILETRPTYRr (Metabolism (Formation/Degradation) of IleTrptyr): L-Isoleucine + L-Tryptophan + L-Tyrosine = 2 H2O H2O + Isolecyl-Tryptophanyl-Tyrosine
